Target: IL34
Organism: Homo sapiens
Identifier: Q6ZMJ4
Protein name: Interleukin-34

Regulation collected from pathway and interaction resources:
1. SPI1 (Transcription factor PU.1) induces transcription of IL34 [CytReg; PMID 25574134]
2. Binding partners, no direction known: ATXN1 [HPRD, SPIKE; PMID 16713569, 17145710]; IL34 [DIP, HINT; PMID 22483114]

Intercellular roles and location: extracellular, intracellular, ligand, secreted
SIGNOR pathways: iCAF signaling in PDAC